Organism: Bordetella parapertussis (strain 12822 / ATCC BAA-587 / NCTC 13253)

Sub-pathway: pyridoxal 5'-phosphate from pyridoxal
Step 1 of 1: Pyridoxine/pyridoxal/pyridoxamine kinase, gene pdxK (BPP2900), UniProt Q7W6K7, EC 2.7.1.35
  pyridoxal + ATP = pyridoxal 5'-phosphate + ADP + H(+) [RHEA:10224]
  pyridoxine + ATP = pyridoxine 5'-phosphate + ADP + H(+) [RHEA:25108]
  pyridoxamine + ATP = pyridoxamine 5'-phosphate + ADP + H(+) [RHEA:25104]
  Cofactors: Mg(2+)
  Evidence for the pathway: by sequence model

Sub-pathway: pyridoxamine 5'-phosphate from pyridoxamine
Step 1 of 1: Pyridoxine/pyridoxal/pyridoxamine kinase, gene pdxK (BPP2900), UniProt Q7W6K7, EC 2.7.1.35
  pyridoxal + ATP = pyridoxal 5'-phosphate + ADP + H(+) [RHEA:10224]
  pyridoxine + ATP = pyridoxine 5'-phosphate + ADP + H(+) [RHEA:25108]
  pyridoxamine + ATP = pyridoxamine 5'-phosphate + ADP + H(+) [RHEA:25104]
  Cofactors: Mg(2+)
  Function: B6-vitamer kinase involved in the salvage pathway of pyridoxal 5'-phosphate (PLP). Catalyzes the phosphorylation of pyridoxine (PN), pyridoxal (PL), and pyridoxamine (PM), forming their respective 5'-phosphorylated esters, i.e. PNP, PLP and PMP.
  Evidence for the pathway: by sequence model

Sub-pathway: pyridoxal 5'-phosphate from pyridoxamine 5'-phosphate
Step 1 of 1: Pyridoxine/pyridoxamine 5'-phosphate oxidase, gene pdxH (BPP3607), UniProt Q7W4Q1, EC 1.4.3.5
  pyridoxamine 5'-phosphate + O2 + H2O = pyridoxal 5'-phosphate + H2O2 + NH4(+) [RHEA:15817]
  pyridoxine 5'-phosphate + O2 = pyridoxal 5'-phosphate + H2O2 [RHEA:15149]
  Cofactors: FMN
  Evidence for the pathway: by sequence model

Sub-pathway: pyridoxine 5'-phosphate from pyridoxine
Step 1 of 1: Pyridoxine/pyridoxal/pyridoxamine kinase, gene pdxK (BPP2900), UniProt Q7W6K7, EC 2.7.1.35
  pyridoxal + ATP = pyridoxal 5'-phosphate + ADP + H(+) [RHEA:10224]
  pyridoxine + ATP = pyridoxine 5'-phosphate + ADP + H(+) [RHEA:25108]
  pyridoxamine + ATP = pyridoxamine 5'-phosphate + ADP + H(+) [RHEA:25104]
  Cofactors: Mg(2+)
  Function: B6-vitamer kinase involved in the salvage pathway of pyridoxal 5'-phosphate (PLP). Catalyzes the phosphorylation of pyridoxine (PN), pyridoxal (PL), and pyridoxamine (PM), forming their respective 5'-phosphorylated esters, i.e. PNP, PLP and PMP.
  Evidence for the pathway: by sequence model

Sub-pathway: pyridoxal 5'-phosphate from pyridoxine 5'-phosphate
Step 1 of 1: Pyridoxine/pyridoxamine 5'-phosphate oxidase, gene pdxH (BPP3607), UniProt Q7W4Q1, EC 1.4.3.5
  pyridoxamine 5'-phosphate + O2 + H2O = pyridoxal 5'-phosphate + H2O2 + NH4(+) [RHEA:15817]
  pyridoxine 5'-phosphate + O2 = pyridoxal 5'-phosphate + H2O2 [RHEA:15149]
  Cofactors: FMN
  Function: Catalyzes the oxidation of either pyridoxine 5'-phosphate (PNP) or pyridoxamine 5'-phosphate (PMP) into pyridoxal 5'-phosphate (PLP).
  Evidence for the pathway: by sequence model

Pathway: pyridoxal 5'-phosphate salvage (cofactor metabolism) in Bordetella parapertussis (strain 12822 / ATCC BAA-587 / NCTC 13253).
